Pathway figure: Key metabolic pathways in Hermodarchaeota genomes
Paper: Newly discovered Asgard archaea Hermodarchaeota potentially degrade alkanes and aromatics via alkyl/benzyl-succinate synthase and benzoyl-CoA pathway. Jia-Wei Zhang, et al. ISME J. 2021 Jun;15(6):1826-1843. PMC8163825, F2
Text mining of the figure suggests these Homo sapiens genes: OAT, VILL, VIL1, MAL, AGA

Caption: The presence or absence of enzymes in these pathways is indicated with dots with different colors. If the dot corresponding to a genome is colorless, it indicates that the enzyme is absent in the genome. Red dotted lines represent electron flow. Genes related to the pathways presented in this figure are given in Supplementary Table . WLP Wood–Ljungdahl pathway, TCA tricarboxylic acid, DMA dimethylamine, TMA trimethylamine, MP methanophenazine, Fd ferredoxin.
